Pathway figure: Crosstalk between the Hippo-YAP1/TAZ pathway and Wnt signaling
Paper: Role of Hippo-YAP1/TAZ pathway and its crosstalk in cardiac biology. Xiaoqing Chen, et al. Int J Biol Sci. 2020;16(13):2454-2463. PMC7378646, F2
Automatic matches of the figure's words to Homo sapiens gene names (unchecked): CTNNB1, LRP6, LRP5, MST1, APC, YAP1, DVL2, LATS1, LATS2, RHOA

Caption: The crosstalk between the Hippo-YAP1/TAZ pathway and Wnt signaling. The Wnt/ β-catenin signaling and alternative Wnt signaling participate in the modulation of the Hippo-YAP1/TAZ pathway. Conversely, the Hippo-YAP1/TAZ pathway plays a role in the regulation of Wnt signaling. The crosstalk between the Hippo pathway and Wnt signaling affects cancer biological behavior, cardiomyocyte proliferation and cardiac growth. Line arrows indicate activation, whereas connector lines imply inhibition; dotted lines mean translocation.
